Pathway figure: Induction of ER and mitochondrial stress by the alkylphosphocholine erufosine in oral squamous cell carcinoma cells
Paper: Induction of ER and mitochondrial stress by the alkylphosphocholine erufosine in oral squamous cell carcinoma cells. Shariq S. Ansari, et al. Cell Death Dis. 2018 Mar;9(3):296. PMC5833417, F7
Possible Homo sapiens genes, matched automatically to the figure's text: MAPK9, MAPK10, MAPK8, EIF2AK3

Caption: Erufosine induces ER stress, which leads to activation of the ER stress sensors. One of the pathways activated is the PERK signaling, which causes phosphorylation of eIF2α and activation of CHOP via ATF4. Subsequently, apoptosis is induced. Also, activation of IRE-1α leads to activation of the JNK pathway. Likewise, erufosine causes release of Ca2+ into the cytoplasm, which acts on the mitochondria and may cause their depolarization, which is manifested by a loss of mitochondrial membrane potential and loss of ATP production. This eventually leads to ROS production, creating a pro-apoptotic environment within the cells. Also, erufosine causes activation of the intrinsic apoptotic pathway. Dotted lines indicate an indirect effect of erufosine on ER and mitochondrial responses. The question marks indicate unexplored mechanisms by which erufosine effects ER and mitochondrial membranes.
